Equation: 3,4-dihydroxy-5-(all-trans-decaprenyl)benzoate + S-adenosyl-L-methionine = 4-hydroxy-3-methoxy-5-(all-trans-decaprenyl)benzoate + S-adenosyl-L-homocysteine + H(+)
Participants:
- 3,4-dihydroxy-5-(all-trans-decaprenyl)benzoate [3-decaprenyl-4,5-dihydroxybenzoate]: CHEBI:62793; formula C57H85O4, charge -1; SMILES CC(C)=CCC/C(C)=C/CC/C(C)=C/CC/C(C)=C/CC/C(C)=C/CC/C(C)=C/CC/C(C)=C/CC/C(C)=C/CC/C(C)=C/CC/C(C)=C/Cc1cc(C(=O)[O-])cc(O)c1O
- S-adenosyl-L-methionine [S-adenosyl-L-methionine zwitterion]: CHEBI:59789; formula C15H23N6O5S, charge 1; SMILES C[S+](CC[C@H]([NH3+])C(=O)[O-])C[C@H]1O[C@@H](n2cnc3c(N)ncnc32)[C@H](O)[C@@H]1O
- 4-hydroxy-3-methoxy-5-(all-trans-decaprenyl)benzoate [3-decaprenyl-4-hydroxy-5-methoxybenzoate]: CHEBI:62796; formula C58H87O4, charge -1; SMILES COc1cc(C(=O)[O-])cc(C/C=C(\C)CC/C=C(\C)CC/C=C(\C)CC/C=C(\C)CC/C=C(\C)CC/C=C(\C)CC/C=C(\C)CC/C=C(\C)CC/C=C(\C)CCC=C(C)C)c1O
- S-adenosyl-L-homocysteine [S-adenosyl-L-homocysteine zwitterion]: CHEBI:57856; formula C14H20N6O5S, charge 0; SMILES Nc1ncnc2c1ncn2[C@@H]1O[C@H](CSCC[C@H]([NH3+])C(=O)[O-])[C@@H](O)[C@H]1O
- H(+) [hydron]: CHEBI:15378; formula H, charge 1; SMILES [H+]
Reaction SMILES (left to right): CC(C)=CCC/C(C)=C/CC/C(C)=C/CC/C(C)=C/CC/C(C)=C/CC/C(C)=C/CC/C(C)=C/CC/C(C)=C/CC/C(C)=C/CC/C(C)=C/CC1=CC(C(=O)[O-])=CC(O)=C1O.C[S+](CC[C@H]([NH3+])C(=O)[O-])C[C@H]1O[C@@H](N2C=NC3=C2N=CN=C3N)[C@H](O)[C@@H]1O>>COC1=C(O)C(C/C=C(\C)CC/C=C(\C)CC/C=C(\C)CC/C=C(\C)CC/C=C(\C)CC/C=C(\C)CC/C=C(\C)CC/C=C(\C)CC/C=C(\C)CCC=C(C)C)=CC(C(=O)[O-])=C1.NC1=NC=NC2=C1N=CN2[C@@H]1O[C@H](CSCC[C@H]([NH3+])C(=O)[O-])[C@@H](O)[C@H]1O.[H+]
Status: approved, chemically balanced.
Specific form of: a 3,4-dihydroxy-5-(all-trans-polyprenyl)benzoate + S-adenosyl-L-methionine = a 4-hydroxy-3-methoxy-5-(all-trans-polyprenyl)benzoate + S-adenosyl-L-homocysteine + H(+) (RHEA:44452)

Enzymes curated in Swiss-Prot (5 proteins, 5 organisms):
- Homo sapiens (Human): COQ3 (Q9NZJ6; experimental; PMID:10777520, PMID:38425362)
- Bos taurus (Bovine): COQ3 (Q3T131; by sequence model)
- Mus musculus (Mouse): Coq3 (Q8BMS4; by sequence model)
- Rattus norvegicus (Rat): Coq3 (Q63159; by sequence model)
- Schizosaccharomyces pombe (strain 972 / ATCC 24843) (Fission yeast): coq3 (O74421; by sequence model)

Literature: PMID:10777520

Enzyme classification: EC 2.1.1.114, polyprenyldihydroxybenzoate methyltransferase
Gene Ontology function: GO:0010420 polyprenyldihydroxybenzoate methyltransferase activity
Cross-references: Reactome R-HSA-2162193.6; MetaCyc RXN-9282
Rhea entry RHEA:44492.
